EC 6.3.2.29, cyanophycin synthase (L-aspartate-adding) (SABIO-RK enzyme)
Other names: CphA2 (ambiguous); cyanophycin:L-aspartate ligase (ADP-forming); CphA (ambiguous); CphA1 (ambiguous); cyanophycin synthetase (ambiguous); multi-L-arginyl-poly-L-aspartate synthase (ambiguous)
Class: Ligases > Forming carbon-nitrogen bonds > Acid--amino-acid ligases (peptide synthases)

Reactions measured:
- ATP + L-Aspartate + [L-Asp(4-L-Arg)]n <-> ADP + Phosphate + [L-Asp(4-L-Arg)]n-L-Asp